CHRD: pathway-derived functional interactions
Reactome functional interaction network. Organism: Homo sapiens.

- CHRD is functionally linked, without direction, to [same complex, shared input] BMP2, BMP4.
- CHRD is functionally linked, without direction, to [shared input] BAMBI, BMPR1A, BMPR1B, BMPR2, HJV, RGMA, RGMB.